MNXR172070: aldehyde oxidase

Reaction: famciclovir (MNXM1103584) + O2 (MNXM735438) + H2O (WATER) = 6-oxo-famciclovir (MNXM151500) + H2O2 (MNXM732620)
Mass and charge balanced.
EC numbers: 1.2.3.1 (aldehyde oxidase)

The same reaction in each source database:
- SABIO-RK 14170: H2O + O2 + Famciclovir = H2O2 + 6-Oxo-famciclovir
